Regulation of microtubule polymerization or depolymerization by Cdkl5. (Human)
GO-CAM causal activity model. Organism: Homo sapiens.
Gene products: ARHGEF2, CDKL5, MAP1S, MAPRE2

Activities in causal order:
1. protein serine/threonine kinase activity, enabled by CDKL5 [sequence similarity: GO_REF:0000024]
   input: MAP1S [GO_REF:0000024]; ARHGEF2 [GO_REF:0000024]; MAPRE2 [GO_REF:0000024]
   occurs in: dendrite (part of glutamatergic neuron) [GO_REF:0000024]
   part of: regulation of microtubule polymerization or depolymerization [GO_REF:0000024]
   directly positively regulates (+) step 3 (MAP1S structural constituent of cytoskeleton) [sequence similarity: GO_REF:0000024]; step 2 (MAPRE2 protein-macromolecule adaptor activity) [sequence similarity: GO_REF:0000024]
2. protein-macromolecule adaptor activity, enabled by MAPRE2 [sequence similarity: GO_REF:0000024]
   occurs in: microtubule (part of dendrite (part of glutamatergic neuron)) [GO_REF:0000024]
   part of: regulation of microtubule polymerization or depolymerization [GO_REF:0000024]
3. structural constituent of cytoskeleton, enabled by MAP1S [sequence similarity: GO_REF:0000024]
   occurs in: microtubule (part of dendrite (part of glutamatergic neuron)) [GO_REF:0000024]
   part of: regulation of microtubule polymerization or depolymerization [GO_REF:0000024]